MNXR166015: psoralen synthase

Reaction: reduced [NADPH--hemoprotein reductase] + (7S)-marmesin + O2 = oxidized [NADPH--hemoprotein reductase] + acetone + psoralen + 2 H2O
Not balanced or not checked.
Compounds:
- reduced [NADPH--hemoprotein reductase] (MNXM1090405; rheaG:11964)
- (7S)-marmesin (MNXM735083; chebi:6695), C14H14O4, charge 0, SMILES CC(C)(O)[C@@H]1CC2=CC3=C(C=C2O1)OC(=O)C=C3
- O2 (MNXM735438; chebi:15379), O2, charge 0, SMILES O=O
- oxidized [NADPH--hemoprotein reductase] (MNXM1090406; rheaG:11965)
- acetone (MNXM398; chebi:15347), C3H6O, charge 0, SMILES CC(C)=O
- psoralen (MNXM4091; chebi:27616), C11H6O3, charge 0, SMILES O=C1C=CC2=CC3=C(C=C2O1)OC=C3
- H2O (WATER; mnx:WATER), H2O, charge 0, SMILES [H]O[H]
EC numbers: 1.14.14.141 (psoralen synthase)

The same reaction in each source database:
- Rhea 19281: (7S)-marmesin + reduced [NADPH--hemoprotein reductase] + O2 = psoralen + acetone + oxidized [NADPH--hemoprotein reductase] + 2 H2O + H(+)
